ADGRL4
Organism: Homo sapiens
Identifier: Q9HBW9
Protein name: Adhesion G protein-coupled receptor L4

Regulation collected from pathway and interaction resources:
EDN1 (Endothelin-1) acts on ADGRL4 [CellTalkDB, Fantom5, STRING, iTALK; PMID 32196115]
hsa-miR-139 targets the mRNA of ADGRL4 [miRTarBase; PMID 26449464]

Intercellular roles and location: adhesion, cell surface, extracellular, intracellular, matrix adhesion, plasma membrane, plasma membrane transmembrane, receptor, transmembrane